Cell Cycle Arrest and Apoptosis in Glioblastoma
Mechanisms of Cell Cycle Arrest and Apoptosis in Glioblastoma. Konstantinos Gousias, et al. Biomedicines. 2022 Mar;10(3):564. PMC8945784, F2

Pathways of apoptosis. Depiction of the cascades of apoptosis. Diverse internal and external stimuli causing persistent damage signaling, such as DNA damage, cellular stress, telomere shortening, ionizing radiation, mitochondrial dysfunction, heat, hypoxia, may trigger the process of apoptosis via the perforin/granzyme (A), extrinsic (B) or intrinsic/mitochondrial (C) pathway. The aforementioned processes activate the final step of apoptosis, named the executive pathway of apoptosis (D). During these procedures, initiators (caspases 8, 9, 10) and effectors caspases (caspases 3, 6, 7) are key players in the degradation of critical cell structures until the phagocytosis of the apoptotic cell. Under physiological conditions, p53 activity is controlled by MGM2; in the case of severe permanent damage, signaling p53 is upregulated and triggers the extrinsic and intrinsic pathway of apoptosis. Abbreviations: FADD: Fas-associated protein with death domain; TRADD: tumor necrosis factor receptor type1-associated death domain protein; MGM2: mouse double minute 2; Apaf-1: apoptotic protease-activating factor 1; TNFa: tumor necrosis factor alpha; TNF-R: tumor necrosis factor alpha receptor. Common ligand bindings of the extrinsic pathway are TNFa/TNF-Rs, ApoLs/DRs, TRAIL/TRAIL-Rs, FasL-Fas-R. Known proapoptotic proteins: Bcl-10, Bax, Bak, Bad; antiapoptotic proteins: Bcl-2, Bcl-x, BAG.
